# BirA - Enterobacteriales

Organism: Enterobacteriales
Source: RegPrecise 3
Regulator type: Transcription factor
Regulation mode: repressor
Genomes: Salmonella typhimurium LT2 (5 genes); Yersinia pestis KIM (6 genes); Erwinia carotovora subsp. atroseptica SCRI1043 (5 genes); Photorhabdus luminescens subsp. laumondii TTO1 (5 genes); Klebsiella pneumoniae subsp. pneumoniae MGH 78578 (6 genes); Citrobacter koseri ATCC BAA-895 (5 genes); Serratia proteamaculans 568 (5 genes); Enterobacter sp. 638 (5 genes); Edwardsiella tarda EIB202 (6 genes); Escherichia coli str. K-12 substr. MG1655 (6 genes); Proteus mirabilis HI4320 (5 genes); Erwinia amylovora ATCC 49946 (5 genes)
Most common sites: TTGTAAACC-(16)-GGTTTACAA, TCGTAAACC-(16)-GGTTTACAA, TTGTAAACC-(16)-GGTTTACGA, CTGTCAACC-(16)-GGTTTACAA, TTGTAAACC-(16)-GGTTGACAG, TTATCAACA-(15)-ATTTTAAAA

Regulated gene orthologs, most conserved first:
- bioA (Adenosylmethionine-8-amino-7-oxononanoate aminotransferase (EC 2.6.1.62)): 12 of 12 genomes (STM0793, y3032, ECA2826, plu1484, KPN_00799, CKO_02354, Spro_1310, Ent638_1265, ETAE_2555, b0774, PMI0602, EAM_1209)
- bioB (Biotin synthase (EC 2.8.1.6)): 12 of 12 genomes (STM0794, y3031, ECA2825, plu1485, KPN_00800, CKO_02353, Spro_1311, Ent638_1266, ETAE_2554, b0775, PMI0603, EAM_1210)
- bioF (8-amino-7-oxononanoate synthase (EC 2.3.1.47)): 12 of 12 genomes (STM0795, y3030, ECA2824, plu1486, KPN_00801, CKO_02352, Spro_1312, Ent638_1267, ETAE_2553, b0776, PMI0604, EAM_1211)
- bioC (Biotin synthesis protein bioC): 12 of 12 genomes (STM0796, y3029, ECA2823, plu1487, KPN_00802, CKO_02351, Spro_1313, Ent638_1268, ETAE_2551, b0777, PMI0605, EAM_1212)
- bioD (Dethiobiotin synthetase (EC 6.3.3.3)): 12 of 12 genomes (STM0797, y3028, ECA2822, plu1488, KPN_00803, CKO_02350, Spro_1314, Ent638_1269, ETAE_2550, b0778, PMI0606, EAM_1213)
- yigM (Predicted biotin transporter YigM): 3 of 12 genomes (y0440, KPN_04323, b3827)

Biological process: Biotin biosynthesis
Effector: Biotin
Regulator family: BirA
